Apoc1, apolipoprotein C-I (Mus musculus)
========================================

Lipid-related gene in the LIPID MAPS Proteome Database (LMP000144). Gene ID 11812. UniProt P34928.

Synonyms: Apo-CIB; ApoC-IB; apo-CI; apoC-I
Map Location: 7 A3 7 9.94 cM
Summary: This gene encodes a precursor plasma protein that is cleaved to yield a signal peptide and two alternatively processed mature peptides. The encoded protein, which is a component of chylomicrons, very low density lipoproteins and high density lipoproteins, transports lipids from the intestines to other locations in the body. This protein binds to free fatty acids preventing their uptake by cells. This protein is a cofactor for lecithin cholesterol acyltransferase, an enzyme that catalyzes the conversion of free cholesterol to cholesteryl esters. The encoded protein inhibits the activity of the cholesteryl ester transfer protein which promotes the exchange of neutral lipids between lipoproteins. In humans this gene is associated with risk of coronary artery disease and age-associated memory impairment. Mice lacking this gene demonstrate impaired memory. This gene is clustered with three other apolipoprotein genes on chromosome 7. Alternative splicing results in multiple transcript variants. [provided by RefSeq, Dec 2013]
Function: Inhibitor of lipoprotein binding to the low density lipoprotein (LDL) receptor, LDL receptor-related protein, and very low density lipoprotein (VLDL) receptor. Associates with high density lipoproteins (HDL) and the triacylglycerol-rich lipoproteins in the plasma and makes up about 10% of the protein of the VLDL and 2% of that of HDL. Appears to interfere directly with fatty acid uptake and is also the major plasma inhibitor of cholesteryl ester transfer protein (CETP). Modulates the interaction of APOE with beta-migrating VLDL and inhibits binding of beta-VLDL to the LDL receptor-related protein (By similarity). Binds free fatty acids and reduces their intracellular esterification. {ECO:0000250 UniProtKB:P02654, ECO:0000250 UniProtKB:P33047, ECO:0000269 PubMed:17339654}.
Similarity: Belongs to the apolipoprotein C1 family. {ECO:0000305}.
Subcellular Location: Secreted {ECO:0000250 UniProtKB:P02654}.
Tissue Specificity: Adult and fetal liver. {ECO:0000269 PubMed:8276416}.
GO function: fatty acid binding (IEA); phospholipase inhibitor activity (IEA)
GO process: cholesterol efflux (IEA); cholesterol metabolic process (IMP); chylomicron remnant clearance (IEA); lipoprotein metabolic process (IEA); negative regulation of cholesterol transport (IEA); negative regulation of fatty acid biosynthetic process (IEA); negative regulation of lipoprotein lipase activity (IEA); negative regulation of phosphatidylcholine catabolic process (IEA); negative regulation of receptor-mediated endocytosis (IEA); negative regulation of very-low-density lipoprotein particle clearance (IEA); phospholipid efflux (IEA); plasma lipoprotein particle remodeling (IEA); triglyceride metabolic process (IMP); very-low-density lipoprotein particle clearance (IEA)
GO component: endoplasmic reticulum (IEA); extracellular vesicular exosome (IEA); high-density lipoprotein particle (IEA); very-low-density lipoprotein particle (IEA)
Domains: Apolipoprotein C-I